asnO
Bacillus subtilis 168, DBTBS 4.1

Genes
Genes Synonyms Direction Genome position Function COG ID
asnO yucB + 1157237..1159081 COG0367E

Operon evidence: Northern blotting (2.0 kb transcript)
Reference: Yoshida K, et al. (1999), Genbank Z93940

Promoters

Binding factor Regulation Location Absolute position Binding seq.(cis-element) Experimental evidence
SigE Promoter -40:+5 1157142..1157186 ACAAATCAACTATCTGCCTATAGATGCATAAACTTACTAAGGTGC Yoshida K, et al. (1999): NB PE
SpoIIID Positive ND ND ND Eichenberger P, et al. (2004): GS AR

Terminator

Terminator sequence Absolute position Position from stop codon Free energy [kcal/mol] Downstream of
AAGAAGGATAGATGAGCAGGGAAATATATGCTCTATCTATCCTTTTTTGTACAACAG
     >>>>>>>>>>>>>          <<<<<<<<<<<<<<
1159133..1159169
52..88
-19.9
asnO
